GHRH receptor
Class: G protein-coupled receptor
Family: Glucagon receptor family
Genes: human GHRHR; mouse Ghrhr; rat Ghrhr

Ligands:
- Endogenous: GHRH [GHRH] (agonist; human)
- Approved drug: sermorelin (agonist; human)
- Approved drug: tesamorelin (agonist, selective; human)
- BIM28011 (agonist, full agonist, selective; human; PMID 8993400)
- GHRH-(1-29)-NH2 (human) (agonist, full agonist; pIC50 8.2; rat; PMID 1534126)
- GHRH-(1-29)-NH2 (rat) (agonist, full agonist; pIC50 9.1; rat; PMID 1534126)
- GHRH-(1-29)-OH (human) (agonist, full agonist; pIC50 8.0; rat; PMID 1534126)
- JI-38 (agonist; rat; PMID 20133784)
- JI-38 (agonist, non-selective; human; PMID 24373935)
- JMR-132 (agonist; pIC50 9.9; human; PMID 17261802)
- [125I]GHRH (human) (agonist, full agonist; pKd 7.6; rat; PMID 11814616)
- JV-1-10 (antagonist; pKi 10.3; rat; PMID 9892695)
- JV-1-36 (antagonist, selective; pKi 10.1-10.4; rat; PMID 9892695, 14755056, 10542394)
- JV-1-37 (antagonist; pKi 10.4; rat; PMID 9892695)
- JV-1-38 (antagonist, selective; pKi 10.1; rat; PMID 9892695, 14755056, 10542394)
- JV-1-39 (antagonist; pKi 10.1; rat; PMID 9892695)
- JV-1-40 (antagonist; pKi 10.4; rat; PMID 9892695)
- JV-1-41 (antagonist; pKi 10.4; rat; PMID 9892695)
- JV-1-42 (antagonist; pKi 10.4; rat; PMID 9892695)
- JV-1-43 (antagonist; pKi 10.4; rat; PMID 9892695)
- JV-1-62 (antagonist; pKi 10.2; rat; PMID 14755056)
- JV-1-63 (antagonist; pKi 10.2; rat; PMID 14755056)
- MZ-4-169 (antagonist; pKi 10.4; rat; PMID 7991622)
- MZ-4-181 (antagonist; pKi 10.3; rat; PMID 7991622)
- MZ-4-243 (antagonist; pKi 10.4; rat; PMID 7991622)
- MZ-4-71 (antagonist; pKi 9.9; rat; PMID 7991622, 9145431)
- MZ-5-156 (antagonist; pKi 10.2; rat; PMID 9145431)
- MZ-5-192 (antagonist; pIC50 10.2; rat; PMID 9145431)
- MZ-5-78 (antagonist; pIC50 10.2; rat; PMID 9145431)
- MZ-6-55 (antagonist; pKi 10.2; rat; PMID 9892695)
- [Ac-Tyr1, D-Arg2]GHRH-(1-29)-NH2 (human) (antagonist; pKi 8.3-8.5; rat; PMID 9892695, 14755056, 7991622, 9145431)